Pathway figure: Regulatory connections present in modelOur previous model of the photoperiod pathway (inset top; Song et al, ) included the circadian clock model of Locke et al () (orange, inset top)
Paper: Linked circadian outputs control elongation growth and flowering in response to photoperiod and temperature. Daniel D Seaton, et al. Mol Syst Biol. 2015 Jan;11(1):776. PMC4332151, F1
Automatic matches of the figure's words to Homo sapiens gene names (unchecked): GNAI2, GNAI3, GNAI1, DCD, GNAT1, COP1, TRNT1, GNAT3, CLOCK, GNAO1, GNAZ, GNAT2

Caption: Regulatory connections present in modelOur previous model of the photoperiod pathway (inset top; Song et al, ) included the circadian clock model of Locke et al () (orange, inset top). The new model includes the circadian clock model of Pokhilko et al () (orange, inset bottom). Circadian clock components are represented in red, flowering time pathway components in green and hypocotyl elongation pathway components in blue. Dashed lines represent forms of regulation that have been modelled previously; solid lines represent new regulatory connections. Protein components are represented by rectangles and mRNA by parallelograms. Model components are denoted by their abbreviated names (see text). PIF-interacting proteins (e.g. DELLAs, PAR1, HFR1) are designated “Interactors” in the hypocotyl elongation pathway.
